MNXR150389: tRNA containing 5-carboxymethylaminomethyl-2-thiouridine:oxygen oxidoreductase

Reaction: H(+) (MNXM1) + glyoxylate (MNXM69) + H2O2 (MNXM732620) + tRNA containing 5-aminomethyl-2-thiouridine (MNXM740277) = O2 (MNXM735438) + tRNA containing 5-carboxymethylaminomethyl-2-thiouridine (MNXM740280) + H2O (WATER)
Mass and charge balanced.
EC numbers: 1.5.3.-

The same reaction in each source database:
- KEGG R08702 (tRNA containing 5-carboxymethylaminomethyl-2-thiouridine:oxygen oxidoreductase): tRNA containing 5-carboxymethylaminomethyl-2-thiouridine + Oxygen + H2O <=> tRNA containing 5-(aminomethyl)-2-thiouridine + Glyoxylate + Hydrogen peroxide
